Pathway: L-threonine biosynthesis
Organism: Saccharolobus islandicus (strain Y.N.15.51 / Yellowstone #2) (Sulfolobus islandicus)

Class: Amino-acid biosynthesis

Sub-pathway: L-threonine from L-aspartate
Step 4 of 5: Homoserine kinase, gene thrB (YN1551_2770), UniProt C3NM92, EC 2.7.1.39
  L-homoserine + ATP = O-phospho-L-homoserine + ADP + H(+) [RHEA:13985]
  Location: Cytoplasm
  Evidence for the pathway: by sequence model
